A mathematical model


Species
- 437: symbol species_0; initial 0
- Type IV B antigen: symbol species_1; initial 0
- 405
Sulfoglobotetraosylceramide: symbol species_2; initial 0
- 440: symbol species_3; initial 0
- St3gal family: symbol species_4; initial 0
- SSEA-4 antigen: symbol species_5; initial 0
- 145: symbol species_6; initial 0
- 141: symbol species_7; initial 0
- 403
Globopentaosylceramide sulfate: symbol species_8; initial 0
- Globoside I
GB4Cer: symbol species_9; initial 0. S_id 18
- 112: symbol species_10; initial 0
- 111: symbol species_11; initial 0
- Fut2: symbol species_12; initial 0; UniProt Q9JL27 Fut2
- 135: symbol species_13; initial 0
- type IV H: symbol species_14; initial 0. Sphingomap id 26
- 445: symbol species_15; initial 0
- 110: symbol species_16; initial 0
- 114: symbol species_17; initial 0
- 406
SSEA-4 isomer: symbol species_18; initial 0
- 142: symbol species_19; initial 0
- Type IV A antigen: symbol species_20; initial 0
- 134: symbol species_21; initial 0
- 146: symbol species_22; initial 0
- 138: symbol species_23; initial 0
- SSEA-3 antigen
: symbol species_24; initial 0. sphingomap id 21
- a3GalT family: symbol species_25; initial 0
- B6glcnacT family: symbol species_26; initial 0. EC:
- B3galt5: symbol species_27; initial 0; UniProt Q9JI67 B3galt5
- 140: symbol species_28; initial 0
- 441: symbol species_29; initial 0
- 137: symbol species_30; initial 0
- Forssman antigen: symbol species_31; initial 0
- globo-Lex-9 
: symbol species_32; initial 0. Sphingomap_id 25
- GB3: symbol species_33; initial 0
- 447: symbol species_34; initial 0
- B3galnt1: symbol species_35; initial 0; UniProt Q920V1 B3galnt1
- 131: symbol species_36; initial 0
- 113: symbol species_37; initial 0
- Galbeta1-3(Galbeta1-4GlcNAcbeta1-6)GalNAcbeta1-3Galalpha1-4Galbeta1-4Glcbeta-Cer: symbol species_38; initial 0. sphingomap id 23
- 442: symbol species_39; initial 0
- Para-Forssman x3b: symbol species_40; initial 0. S_id 20
- Galbeta1-3(GlcNAcbeta1-6)GalNAcbeta1-3Galalpha1-4Galbeta1-4Glcbeta-Cer
: symbol species_41; initial 0
- 136: symbol species_42; initial 0
- 144: symbol species_43; initial 0
- Gbgt1: symbol species_44; initial 0; UniProt Q8VI38 Gbgt1
- 143: symbol species_45; initial 0
- 139
Branched Forssman: symbol species_46; initial 0
- 443: symbol species_47; initial 0
- 439: symbol species_48; initial 0
- 449: symbol species_49; initial 0
- B4galt family: symbol species_50; initial 0. EC:2.4.1.22
- 132: symbol species_51; initial 0
- 133: symbol species_52; initial 0
- 115: symbol species_53; initial 0
- 450: symbol species_54; initial 0
- 444: symbol species_55; initial 0
- 436: symbol species_56; initial 0
- 414: symbol species_57; initial 0
- a3fucT family: symbol species_58; initial 0
- 448: symbol species_59; initial 0
- 446: symbol species_60; initial 0
- a3GalNAcT
family: symbol species_61; initial 0
- 438: symbol species_62; initial 0

Reactions
1. id490deea8 (biochemical reaction): SSEA-4 antigen => 114
2. id6dff5093 (biochemical reaction): Globoside I
GB4Cer => GB3
   rhea 48037
3. id66018423 (catalysis): 436 => 414
4. id6df107d0 (catalysis): SSEA-3 antigen
 => 135
5. id74f6d7f7 (catalysis): Globoside I
GB4Cer => 438
6. idd197e34c (catalysis): SSEA-3 antigen
 => 442
7. idc6b8459c (catalysis): 438 => Galbeta1-3(GlcNAcbeta1-6)GalNAcbeta1-3Galalpha1-4Galbeta1-4Glcbeta-Cer

8. id2e3de71a (catalysis): Forssman antigen => 414
9. id7533d0bd (catalysis): 406
SSEA-4 isomer => 114
10. id4bbb9d32 (biochemical reaction): GB3 => Globoside I
GB4Cer
   catalyst: B3galnt1
   rhea 22253
11. idb57b007 (catalysis): 436 => 448
12. id1f507c0e (catalysis): 111 => 133
13. ideca5ea68 (biochemical reaction): type IV H => Type IV A antigen
   catalyst: a3GalNAcT
family
14. id10c6d044 (catalysis): 112 => 143
15. ide9e6c85 (catalysis): 437 => 447
16. id5c1a89e7 (biochemical reaction): SSEA-4 antigen => 113
17. id7b35e770 (catalysis): 442 => Type IV B antigen
18. id1c1a7bb0 (catalysis): 450 => 142
19. id775f7cbf (biochemical reaction): 110 => 111
20. ida1e1d28e (catalysis): 145 => 146
21. id4083ce69 (catalysis): SSEA-3 antigen
 => 441
22. id2f986c3c (catalysis): 139
Branched Forssman => 142
23. id531adc0f (catalysis): GB3 => 131
24. id8125c410 (catalysis): 441 => Type IV A antigen
25. id598078de (catalysis): 438 => 443
26. idaa301b7 (biochemical reaction): GB3 => 110
27. id1da860b7 (catalysis): 134 => 144
28. idbc7c1fe7 (catalysis): 447 => 448
29. ida54c370b (catalysis): 447 => 449
30. id99425aca (catalysis): GB3 => 138
31. idac74728e (catalysis): 444 => 446
32. idbc5d8342 (catalysis): 443 => Galbeta1-3(Galbeta1-4GlcNAcbeta1-6)GalNAcbeta1-3Galalpha1-4Galbeta1-4Glcbeta-Cer
33. id72ed216c (catalysis): Globoside I
GB4Cer => 440
34. id79df4cfe (catalysis): 110 => 132
35. idcd9fbcd8 (catalysis): Galbeta1-3(GlcNAcbeta1-6)GalNAcbeta1-3Galalpha1-4Galbeta1-4Glcbeta-Cer
 => 446
36. idb0e35aec (biochemical reaction): type IV H => Type IV B antigen
   catalyst: a3GalT family
37. id6f0b34b5 (catalysis): 448 => 450
38. id39be2ff0 (biochemical reaction): 111 => 112
39. id39baf8c9 (catalysis): 445 => globo-Lex-9 

40. id49ea2a2e (biochemical reaction): Globoside I
GB4Cer => Para-Forssman x3b
41. idb90b4af3 (catalysis): 446 => globo-Lex-9 

42. id97668e1f (catalysis): 439 => 113
43. id2d479f16 (biochemical reaction): Globoside I
GB4Cer => Forssman antigen
   catalyst: Gbgt1
   rhea 22165
44. id6cf6b69 (catalysis): SSEA-3 antigen
 => 403
Globopentaosylceramide sulfate
45. idd4aaa3a (catalysis): 110 => 140
46. id2ee90e6f (catalysis): 449 => 450
47. id7d420fb1 (catalysis): SSEA-3 antigen
 => 406
SSEA-4 isomer
48. idce747504 (catalysis): 133 => 134
49. id3fda7116 (biochemical reaction): SSEA-3 antigen
 => Galbeta1-3(GlcNAcbeta1-6)GalNAcbeta1-3Galalpha1-4Galbeta1-4Glcbeta-Cer

   catalyst: B6glcnacT family
50. id53582cb3 (biochemical reaction): Galbeta1-3(GlcNAcbeta1-6)GalNAcbeta1-3Galalpha1-4Galbeta1-4Glcbeta-Cer
 => Galbeta1-3(Galbeta1-4GlcNAcbeta1-6)GalNAcbeta1-3Galalpha1-4Galbeta1-4Glcbeta-Cer
   catalyst: B4galt family
51. id81e2fdb5 (catalysis): 437 => 405
Sulfoglobotetraosylceramide
52. idd72d4d9b (catalysis): Globoside I
GB4Cer => 436
53. ida309218b (biochemical reaction): Galbeta1-3(Galbeta1-4GlcNAcbeta1-6)GalNAcbeta1-3Galalpha1-4Galbeta1-4Glcbeta-Cer => globo-Lex-9 

   catalyst: a3fucT family
54. idb3786c91 (catalysis): GB3 => 437
55. idf740bac7 (catalysis): 143 => 145
56. id8a411bfa (biochemical reaction): Globoside I
GB4Cer => SSEA-3 antigen

   catalyst: B3galt5
   rhea 41997
57. id30d548d2 (catalysis): 438 => 444
58. idc841290d (catalysis): 448 => 139
Branched Forssman
59. idf4ea6eeb (catalysis): 437 => 436
60. id87aca8bf (catalysis): 135 => 136
61. id6220c6e9 (catalysis): 437 => 141
62. id2b0730e3 (biochemical reaction): SSEA-4 antigen => 115
63. id11f0b17e (biochemical reaction): SSEA-3 antigen
 => type IV H
   catalyst: Fut2
   rhea 42045
64. id13913e8f (catalysis): 440 => 439
65. id6595f2ec (catalysis): 443 => 445
66. id3d2100c0 (catalysis): 444 => 445
67. idd89132d9 (biochemical reaction): SSEA-3 antigen
 => SSEA-4 antigen
   catalyst: St3gal family
68. id249b4871 (catalysis): 414 => 139
Branched Forssman

This is WP5305 (SBML model, repository egonw/lipidmaps-wp-curation).

Publication: PMID 15938018

Globoseries sphingolipid biosynthesis taken from Sphingomap. Solid conversion arrows are documented according to Sphingomap. Thicker lines are those reactions not found in Rhea. Dotted conversions are hypothetical, either not occurring or undocumented (Sphingomap details all possible permutations of a pathway to the final glycolipid) p Numbers are the sphingomap IDs, to be converted. Metabolites with a dotted box are hypothetical. These may or may not exist on the pathway to the final product as several different routes could occur.
[CONVERSION:id2ae40dbe] Interaction is not connected [BioPax:b14] No pubmed identifier defined for publication: title: Handbook of Glycosyltransferases and Related Genes [BiopaxReference:b14] Publication is invalid.